Left side:
- andilesin D: CHEBI:232444; formula C25H30O6, charge 0; SMILES CC12CC34CCC5C(C)(C)OC(=O)C=CC5(C)C3CC(C)(C1=O)C41COC(=O)C1C2=O
- AH2 [hydrogen donor]: CHEBI:17499; formula H2R, charge 0; SMILES [H]*[H]
Right side:
- andilesin A: CHEBI:177859; formula C25H32O6, charge 0; SMILES CC1(C)OC(=O)C=CC2(C)C1CCC13CC4(C)C(=O)C(C)(CC21)C31COC(=O)C1C4O
- A [hydrogen acceptor]: CHEBI:13193; formula R, charge 0; SMILES *
Reaction SMILES (left to right): [H]C12CCC34CC5(C)C(=O)C6C(=O)OCC63C(C)(CC4([H])C1(C)/C=C\C(=O)OC2(C)C)C5=O.[H]*[H]>>[H]C12CCC34CC5(C)C(=O)C(C)(CC3([H])C1(C)/C=C\C(=O)OC2(C)C)C41COC(=O)C1C5O.*
Status: approved, chemically balanced.

Literature: PMID:25216349

These participants make up RHEA:82643: andilesin D + AH2 = andilesin A + A
Cross-references: MetaCyc RXN-16088
